SynGO synapse annotation of Cntn1
GO-CAM causal activity model. Organism: Mus musculus.
Rationale: Cultured hippocampal neurons were immunostained for endogenous CNTN1, pre-synaptic marker protein synaptophysin (SYP) and postsynaptic marker PSD95 (DLG4). Confocal microscopy confirmed synaptic localization for CNTN1 by partial co-localization with both marker proteins. The data does not support a more specific annotation to either pre- or post-synaptic compartments. --- The experimental data annotated here will be included in an upcoming manuscript (by the SynGO consortium) that describes the SynGO 1.2 update, when a PMID is available this annotation will be updated with the respective reference.. Experimental description: Microscopy experiments were performed in cultured hippocampal mouse neurons. antibody: Alomone, ANR-171, Rabbit, poly

Annotated activities:
1. activity of Cntn1 [PMID 31171447]
   occurs in: synapse (part of glutamatergic synapse (part of hippocampal formation)) [PMID 31171447]

Gene products: Cntn1